A pathway in Bos taurus.

Steps of the pathway:
- MYO1E is linked to NPHS1
- MICRORNA 193A [nucleus] -| WT1
- (CD2AP, FAT1, PODXL, NPHS1, WT1) -> STABILIZES PODOCYTE CYTOSKELETON
- MYH9 is linked to LMX1B
- TT catalyses TT
- DKK1 -> DESTRUCTION OF PODOCYTE ARCHITECTURE
- DKK1 -| WNT1
- DESTRUCTION OF PODOCYTE ARCHITECTURE -> SYNPO
- PODOCYTOPENIA -> PRIMARY FSGS
- PRIMARY FSGS -> ESRD
- CsA -| SYNPO
- (VCL, PTK2, SYNPO, ACTN4, MGC142792 (LIMS1), TLN1, ILK, DAG1, PARVA, UTRN) -> PRIMARY INJURY
- PRIMARY INJURY -> (TLR4, IRF6, RITUXIMAB, CD80)
- ANTICLA4 -> CD80
- RITUXIMAB -> (TLR4, IRF6, RITUXIMAB, CD80)
- NCK1 -> P13K
- NCK1 -> ACTIN
- P13K -> AKT1
- AKT1 => APOPTOSIS
- MYCOPHENOLATE MOFETIL -> CD80
- DAG1 is linked to AGRN
- NOTCH1 -> CTNNB1 (dashed line)
- CTNNB1 -> NOTCH1 (dashed line)
- CALCIUM -> CALCINEURIN
- CALCIUM -> CALCIUM

Also drawn, without a connecting line: (KIRREL3, KIRREL2, NPHS1); (COL4A5, COL4A3, COL4A4); NPHS1; NPHS2; PLCE1; CD2AP; ACTN4; TRPC6; INF2; MYO1E; LMX1B; SCARB2; PODXL; CD151; FAT1; ITGB4; LAMC1 (LAMB2); MT-TL1; WT1; SMARCAL1; MYH9; IRF6; YWHAQ; CTSL1; CAMK2B; VIM; PCNA [nucleus]; LRP5; MKI67 [nucleus]; LRP6; TLR4; NOTCH1; PTPRO; CDKN1A; MME; PAX2; SYNPO [extracellular region]; CR1; KRT8; CDH2; CLDN1; UTRN [extracellular region]; PLCG1; CDKN1C; VCL [extracellular region]; CDKN1B; MGC142792 (LIMS1) [extracellular region]; ILK [extracellular region]; ITGAV; TLN1 [extracellular region]; INTB3 (ITGB3); DAG1 [extracellular region]; TGFB1; ITGA3; ITGB1; VTN

Gene products (71): ITGAV, TLR4, CAMK2B, AKT1, DNM1, KIRREL3, ITGB3, VCL, JAG1, KIRREL2, NCK1, CD151, CTSL, PTPRO, LAMA5, DKK1, FYN, PLAUR, PTK2, IRF6, VTN, YWHAQ, SYNPO, TGFB1, AGRN, CD2AP, KRT8, NPHS2, LAMB2, NPHS1, PLCG1, CDKN1B, PAX2, PODXL, LMX1B, MYO1E, SCARB2, FAT1, ITGB4, COL4A5, CDKN1C, MME, VIM, CDKN1A, PLCE1, ACTN4, MYH9, SMARCAL1, WT1, INF2, TRPC6, PCNA, MKI67, CDH2, CLDN1, COL4A3, COL4A4, LIMS1, CD80, NOTCH1, CTNNB1, LRP6, LRP5, TLN1, ILK, ITGB1, ITGA3, DAG1, PARVA, UTRN, WNT1

Small molecules: CsA, RITUXIMAB, MYCOPHENOLATE MOFETIL

Pathway name: Primary focal segmental glomerulosclerosis (FSGS)
Organism: Bos taurus. WikiPathways WP3233.
This pathway was inferred from Homo sapiens pathway WP2572 with a 97.0% conversion rate.
Classified as: kidney failure pathway; glomerular capillary endothelial cell

Primary or idiopathic focal segmental glomerulosclerosis (FSGS) a cause of nephrotic syndrome in children and adolescents, as well as an important cause of end stage renal disease in adults. FSGS is mainly associated with foot process effacement, proliferation of mesangial, endothelial and epithelial cells in the early stages followed by collapse of glomerular capillaries leading to scarring. It may lead to dramatic manifestations such as proteinuria, hypoaluminemia, and hypertension. Also, there are many inheritable genetic abnormalities that can cause podocyte damage of FSGS caused by mutations in proteins that are important for podocyte function. The genes include CD2AP, MYO1E, WNT1, and LAMB2.
On the far left, the diagram illustrates molecular interactions between a normal podocyte and matrix interactions. ACTN4 and SYNPO and DAG1 interacting with AGRN associate with the actin cytoskeleton; these actin associated proteins might play a role in maintaining podocyte and GBM architecture. DAG1 binds to UTRN, which in turn binds an actin filament, thus completing the link between the actin-based cytoskeleton and the extracellular matrix. Podocyte foot processes are anchored to the glomerular basement membrane (GBM) via ITGB1 and ITGA3 integrin complex and DAG1-UTRN complex. Transmembrane proteins such as LAMA5 and CD151 bind to ITGB1 and ITGA3, respectively. The intracellular integrins combine with cytoskeletal via intermediates which include TLN1, VCL, and PAX complex and the ILK, PARVA, and LIMS1 complex. (Guanghua Hu et. al 2013 - Biomedicine and Aging Pathology vol 3)
Upon primary podocyte injury, there are multiple pathways involved in podocyte injury. "Sustaining NPHS1 and phosphorylation might contribute to both anti-apoptotic signaling and actin polymerization. The CD80 pathway may be targeted by TLR4 or blocking the binding of B7-1 to slit diaphragm structure proteins such as KIRREL2/3. PLAUR could be inhibited by interfering with binding of PLAUR and ITGAV/B3 integrin, inhibiting ITGB3 integrin activation, or inhibiting binding of ITGAV/B3 integrin to VTN. The notch pathway can be targeted by interfering with its upstream activation by blocking the TGF-β1 effect, inhibiting γ-secretase, which is required for proteolytic receptor activation, or interfering with target gene transcription." (Reiser J. et al 2010 - Kidney Int vol 77) Post podocyte development, increased activation of NOTCH1 and WNT/CTNNB1 activities contribute to glomerulosclerosis. Expression of JAG1 on the ligand-expressing cell induces proteolytic cleavage of the Notch receptor on the signal-receiving cell, releasing the NOTCH1. DKK1 inhibits WNT1 binding to LRP5/6. By inhibiting the destruction of CTNNB1, CTNNB1 is stablilized. "The CTSL pathway could be targeted by specifically inhibiting CTSL expression or activity, shifting the equilibrium of SYNPO toward the phosphorylated form by inhibiting calcineurin-mediated dephosphorylation or enhancing PKA or CAMK2B-mediated phosphorylation, protecting SYNPO and DNM1 by compounds that bind to the CTSL cleavage site, or delivering cleavage-resistant SYNPO and DNM1 mutants." (Reiser J. et al 2010 - Kidney Int vol 77)
The destruction of podocyte's cytoskeleton architecture leads to lose of normal podocyte epitopes such as VIM, SYNPO, and WT1, and lose of cyclin-dependent kinase inhibitors CDKN1C and CDKN1B. Also, podocytes acquire proliferation of CDKN1A. This leads to podocytopenia which have been shown to cause primary FSGS and then followed by end-stage renal disease (ESRD). FSGS is also induced by microRNA-193a and its downregulation of WT1, destroying podocyte foot processes.
There is insufficient evidence that segmental glomerular lesions can be caused by other drugs or toxins, apart from some used experimentally such as doxorubicin and puromycin aminonucleoside. 
Treatments such as steroids, high-dose cyclosporine, ritxuximab can reduce proteinuria based on their immunosuppressive properties and through stabilization of the podocyte actin cytoskeleton.

Diagram labels: Podocyte-Associated Genetic Glomerular Diseases; TRANSMISSION; CHROMOSOME; PROTEIN; GENE; TYPE; 19Q13.1; 1Q25-Q31; 10Q23; AD/AR; 6P12.3; 19Q13; 11Q21-22; 14Q; 15Q21-Q22; 9Q33.3; 4Q21.1; 11P15.5; NUCLEUS; 17Q25; 3P21; PODOCYTE; MATERNAL; 11P13; GLOMERULAR BASEMENT MEMBRANE; 2Q35; COMPLEX; Legend; 22Q12.3; AD: Autosomal Dominant; AR:Autosomal Recessive; TT: Therapeutic Target (increase); TT: Therapeutic Target (decrease); F-ACTIN; PKA; NORMAL PODOCYTE; Y-SECRETASE; NORMAL EPITOPES; SLIT DIAPHRAGM DISRUPTION; PAX; Proteins involved in Podocyte cytoskeleton
References:
- Rood IM et al. (2012) Genetic causes of focal segmental glomerulosclerosis: implications for clinical practice. Nephrol Dial Transplant. PMID 22334613
- Howie AJ (2011) Problems with 'focal segmental glomerulosclerosis'. Pediatr Nephrol. PMID 21125407
- Reiser J et al. (2010) Toward the development of podocyte-specific drugs. Kidney Int. PMID 20130528
- Hu, G et al. (2013) Mechanism of podocyte detachment: Targeting transmembrane molecules between podocytes and glomerular basement membrane Biomedicine & Aging Pathology. DOI 10.1016/j.biomag.2013.01.007
- Gebeshuber CA et al. (2013) Focal segmental glomerulosclerosis is induced by microRNA-193a and its downregulation of WT1. Nat Med. PMID 23502960
- Meyrier A (2011) Focal and segmental glomerulosclerosis: multiple pathways are involved. Semin Nephrol. PMID 21839365
- Kato H et al. (2012) Repair problems in podocytes: Wnt, Notch, and glomerulosclerosis. Semin Nephrol. PMID 22958489
- Canaud G et al. (2010) Therapeutic approach to focal and segmental glomerulosclerosis recurrence in kidney transplant recipients. Transplant Rev (Orlando). PMID 20537521